MNXR159277: 2-lysophosphatidylcholine O-acyl transferase (18:2(9Z,12Z)/20:4(8Z,11Z,14Z,17Z))

Reaction: 1-18:2(9Z,12Z)-2-lysophosphatidylcholine (MNXM1091653) + (8Z,11Z,14Z,17Z)-eicosatetraenoyl-CoA (MNXM1092947) = Phosphatidylcholine(18:2(9Z,12Z)/20:4(8Z,11Z,14Z,17Z)) (MNXM1093786) + CoA (MNXM727276)
Not balanced or not checked.
Compounds:
- 1-18:2(9Z,12Z)-2-lysophosphatidylcholine (MNXM1091653; biggM:1agpc182)
- (8Z,11Z,14Z,17Z)-eicosatetraenoyl-CoA (MNXM1092947; biggM:eicos8111417coa)
- Phosphatidylcholine(18:2(9Z,12Z)/20:4(8Z,11Z,14Z,17Z)) (MNXM1093786; biggM:pc182n6203n3)
- CoA (MNXM727276; chebi:57287), C21H32N7O16P3S, charge -4, SMILES CC(C)(COP(=O)([O-])OP(=O)([O-])OC[C@H]1O[C@@H](N2C=NC3=C2N=CN=C3N)[C@H](O)[C@@H]1OP(=O)([O-])[O-])[C@@H](O)C(=O)NCCC(=O)NCCS

The same reaction in each source database:
- BiGG LPCAT_LNA_ETA_sn2_c (2-lysophosphatidylcholine O-acyl transferase (18:2(9Z,12Z)/20:4(8Z,11Z,14Z,17Z))): Coenzyme A + Phosphatidylcholine(18:2(9Z,12Z)/20:4(8Z,11Z,14Z,17Z)) = 1-18:2(9Z,12Z)-2-lysophosphatidylcholine + (8Z,11Z,14Z,17Z)-eicosatetraenoyl-CoA
